POLG: pathway-derived functional interactions
Reactome functional interaction network. Organism: Homo sapiens.

POLG is acted on by [catalysis] RNASEH1.
POLG is acted on by [expression control] HSF1, RAD21.
POLG is functionally linked, without direction, to [same complex, shared input] POLG2, POLRMT, SSBP1, TWNK.